# mrp-5, Protein MRP-5 (Caenorhabditis elegans)

Lipid-related gene in the LIPID MAPS Proteome Database (LMP008051). Gene ID 181587. UniProt G5EEY4, G5EE72.

Synonyms: CELE_F14F4.3
KEGG pathways: ABC transporters
Reactome pathways: ABC-family proteins mediated transport; Disease; Glycogen storage diseases; Glycosaminoglycan metabolism; Hyaluronan biosynthesis and export; Hyaluronan metabolism; MPS I - Hurler syndrome; MPS II - Hunter syndrome; MPS IIIA - Sanfilippo syndrome A; MPS IIIB - Sanfilippo syndrome B; MPS IIIC - Sanfilippo syndrome C; MPS IIID - Sanfilippo syndrome D; MPS IV - Morquio syndrome A; MPS IV - Morquio syndrome B; MPS IX - Natowicz syndrome; MPS VI - Maroteaux-Lamy syndrome; MPS VII - Sly syndrome; Metabolism; Metabolism of carbohydrates; Mucopolysaccharidoses; Myoclonic epilepsy of Lafora; Transmembrane transport of small molecules
GO function: ATP binding (IEA); ATPase activity, coupled to transmembrane movement of substances (IEA)
GO component: integral component of membrane (IEA)
Domains: AAA+ ATPase domain; ABC transporter type 1, transmembrane domain; ABC transporter, conserved site; ABC_transporter-like; ABC_transptr_TM_dom; P-loop containing nucleoside triphosphate hydrolase